MNXR171391: reaction in the MetaNetX namespace

Reaction: 3-O-[N-acetyl-beta-D-glucosaminyl-(1->6)-N-acetyl-alpha-D-glucosaminyl]-L-seryl-[protein] (MNXM1091087) + UDP (MNXM1102128) = 3-O-[N-acetyl-alpha-D-glucosaminyl]-L-seryl-[protein] (MNXM1091088) + UDP-N-acetyl-alpha-D-glucosamine (MNXM1104529)
Not balanced or not checked.
Compounds:
- 3-O-[N-acetyl-beta-D-glucosaminyl-(1->6)-N-acetyl-alpha-D-glucosaminyl]-L-seryl-[protein] (MNXM1091087; rheaG:15466)
- UDP (MNXM1102128; chebi:58223), C9H11N2O12P2, charge -3, SMILES O=C1C=CN([C@@H]2O[C@H](COP(=O)([O-])OP(=O)([O-])[O-])[C@@H](O)[C@H]2O)C(=O)N1
- 3-O-[N-acetyl-alpha-D-glucosaminyl]-L-seryl-[protein] (MNXM1091088; rheaG:15471)
- UDP-N-acetyl-alpha-D-glucosamine (MNXM1104529; chebi:57705), C17H25N3O17P2, charge -2, SMILES CC(=O)N[C@H]1[C@@H](OP(=O)([O-])OP(=O)([O-])OC[C@H]2O[C@@H](N3C=CC(=O)NC3=O)[C@H](O)[C@@H]2O)O[C@H](CO)[C@@H](O)[C@@H]1O

The same reaction in each source database:
- Rhea 59860: 3-O-[N-acetyl-alpha-D-glucosaminyl]-L-seryl-[protein] + UDP-N-acetyl-alpha-D-glucosamine = 3-O-[N-acetyl-beta-D-glucosaminyl-(1->6)-N-acetyl-alpha-D-glucosaminyl]-L-seryl-[protein] + UDP + H(+)
